Poxviridae mRNA-decapping protein
KEGG ortholog K26532
Symbol: D10R
EC: 3.1.3.-

Functional classification
  KEGG Orthology (KO) > Brite Hierarchies > Viral protein families > Viral proteins
  Viral proteins > dsDNA viruses > Poxviridae

References
  Niles EG et al. Nucleotide sequence and genetic map of the 16-kb vaccinia virus HindIII D fragment. Virology 153:96-112 (1986) PMID:3739227
  Souliere MF et al. Characterization of the vaccinia virus D10 decapping enzyme provides evidence for a two-metal-ion mechanism. Biochem J 420:27-35 (2009) doi:10.1042/BJ20082296
